Organism: Homo sapiens
Source: TRRUST v2
Content: regulatory links found by sentence-based text mining and checked by hand

Targets, direction not stated (1):
- CDKN1B (cyclin dependent kinase inhibitor 1B): PMID 23536577

Transcription factor: UTF1 (undifferentiated embryonic cell transcription factor 1)
